SEED subsystem: CBSS-222523.1.peg.1311

Functional roles, each with the reactions it catalyses.

Adenylate cyclase
  rxn00065: ATP <=> PPi + cAMP
NAD kinase (EC 2.7.1.23)
  rxn00077: ATP + NAD <=> NADP + ADP + H+
  rxn10060: NAD + TTP <=> NADP + H+ + dTDP
GTP pyrophosphokinase (EC 2.7.6.5)
  rxn00303: ATP + GTP <=> AMP + Guanosine 5'-triphosphate,3'-diphosphate

Class: Clustering-based subsystems > Nucleotidyl-phosphate metabolic cluster